EC 1.1.1.361: glucose-6-phosphate 3-dehydrogenase

Class: Oxidoreductases (EC 1.-.-.-) > Acting on the CH-OH group of donors (EC 1.1.-.-) > With NAD(+) or NADP(+) as acceptor (EC 1.1.1.-)
Reaction catalysed:
- D-glucose 6-phosphate + NAD(+) = 3-dehydro-D-glucose 6-phosphate + NADH + H(+)
Rhea reactions: D-glucose 6-phosphate + NAD(+) = 3-dehydro-D-glucose 6-phosphate + NADH + H(+) (RHEA:37547)
Comments:
- The enzyme, found in the bacterium Bacillus subtilis, is involved in a kanosamine biosynthesis pathway.
Pathways recorded on its proteins:
- Antibiotic biosynthesis; kanosamine biosynthesis (1)

Swiss-Prot proteins (1 in 1 organisms):
- Bacillus subtilis (strain 168): ntdC (O07564)
